Organism: Mus musculus

Ligands in cell-cell communication lists:
- Ctnnb1 (Catenin beta-1): listed by Ding 2016

Receptor: Hdac6
Protein name: Protein deacetylase HDAC6